NAD(+) biosynthesis in Cereibacter sphaeroides (strain ATCC 17029 / ATH 2.4.9) (Rhodobacter sphaeroides)

Class: Cofactor biosynthesis

Sub-pathway: deamido-NAD(+) from nicotinate D-ribonucleotide
Step 1 of 1: Probable nicotinate-nucleotide adenylyltransferase, gene nadD (Rsph17029_2239), UniProt A3PLX6, EC 2.7.7.18
  nicotinate beta-D-ribonucleotide + ATP + H(+) = deamido-NAD(+) + diphosphate [RHEA:22860]
  Function: Catalyzes the reversible adenylation of nicotinate mononucleotide (NaMN) to nicotinic acid adenine dinucleotide (NaAD).
  Evidence for the pathway: by sequence model
